# HrcA regulon

Organism: Chlorobium phaeobacteroides DSM 266
Source: RegPrecise 3
Regulator type: Transcription factor
Regulation mode: repressor
Size: 2 genes in 1 operons
Method: comparative genomics reconstruction; positions are relative to the first gene's start codon

Regulated operons:
Operon groS-groL
  Site: TTAGCACTCTTCCGTTGAGAGTGCTAA at -93 (score 7.3)
  groS (Cpha266_1937): Heat shock protein 60 family co-chaperone GroES
  groL (Cpha266_1936): Heat shock protein 60 family chaperone GroEL

Biological process: Heat shock response
Effector: Heat shock
Regulator family: HrcA
Regulator locus tag: Cpha266_1874
Regulog: HrcA - Chlorobiales
